Pathway: gluconeogenesis
Organism: Paracoccus denitrificans (strain Pd 1222)

Class: Carbohydrate biosynthesis

Member: Fructose-1,6-bisphosphatase class 1, gene fbp (Pden_1695), UniProt A1B2P8, EC 3.1.3.11
  beta-D-fructose 1,6-bisphosphate + H2O = beta-D-fructose 6-phosphate + phosphate [RHEA:11064]
  Cofactors: Mg(2+)
  Location: Cytoplasm
  Evidence for the pathway: by sequence model
Member: Phosphoenolpyruvate carboxykinase (ATP), gene pckA (Pden_2852), UniProt A1B5Z2, EC 4.1.1.49
  oxaloacetate + ATP = phosphoenolpyruvate + ADP + CO2 [RHEA:18617]
  Cofactors: Mn(2+)
  Location: Cytoplasm
  Function: Involved in the gluconeogenesis. Catalyzes the conversion of oxaloacetate (OAA) to phosphoenolpyruvate (PEP) through direct phosphoryl transfer between the nucleoside triphosphate and OAA.
  Evidence for the pathway: by sequence model
